DMRT2: pathway-derived functional interactions
Reactome functional interaction network. Organism: Homo sapiens.

- DMRT2 is acted on by [expression control] BATF, BCL11A, CTCF, EBF1, EP300, IRF4, MEF2A, NFKB1, PAX5, POU2F2, RAD21, SP1, SPI1, STAT3, TCF12, USF1, USF2, YY1, ZNF143.